KIR3DL3
Organism: Homo sapiens
Identifier: Q8N743
Protein name: Killer cell immunoglobulin-like receptor 3DL3

Regulation collected from pathway and interaction resources:
EDA2R (Tumor necrosis factor receptor superfamily member 27) acts on KIR3DL3 [Cellinker; PMID 32589946]
HHLA2 (HERV-H LTR-associating protein 2) acts on KIR3DL3 [ICELLNET, Wojtowicz2020; PMID 33536266]
HLA-C (HLA class I histocompatibility antigen, C alpha chain) acts on KIR3DL3 [CellChatDB; PMID 28484462]
IL18BP (Interleukin-18-binding protein) acts on KIR3DL3 [Cellinker, Wojtowicz2020; PMID 32822567]
TAFA2 (Chemokine-like protein TAFA-2) acts on KIR3DL3 [ICELLNET; PMID 36178190]
E2F4 (Transcription factor E2F4) regulates transcription of KIR3DL3 [HTRIdb; PMID 17531812]

Intercellular roles and location: cell surface, extracellular, intracellular, plasma membrane, plasma membrane transmembrane, receptor, transmembrane, transmembrane predicted